The Arabidopsis F-Box Protein SLEEPY1 Targets Gibberellin Signaling Repressors for Gibberellin-Induced Degradation.
The Arabidopsis F-Box Protein SLEEPY1 Targets Gibberellin Signaling Repressors for Gibberellin-Induced Degradation. Alyssa Dill, et al. Plant Cell. 2004 Jun;16(6):1392-1405. PMC490034, F7

An Updated Model of GA Signaling in Plants.GA induced phosphorylation (P) of DELLA proteins via an unidentified kinase and the SCFSLY1 complex interacts with the GRAS domain of DELLA proteins and targets their polyubiquitination ([Ub]n) and degradation via the ubiquitin-26S proteasome pathway. The novel sly1-d mutation results in an elevated affinity of SCFsly1-d with both wild-type and GA-resistant mutant DELLA proteins.

Possible Homo sapiens genes, matched automatically to the figure's text: GNAT2, GNAZ, GNAT1, GNAO1, GNAQ, GNA11, GNA14, GNA15, GNAL, GNAI3, GNAI2, GNAT3, GNAS, GNAI1
